Pathway: (R)-pantothenate biosynthesis
Organism: Erwinia tasmaniensis (strain DSM 17950 / CFBP 7177 / CIP 109463 / NCPPB 4357 / Et1/99)

Class: Cofactor biosynthesis

Sub-pathway: (R)-pantoate from 3-methyl-2-oxobutanoate
Step 1 of 2: 3-methyl-2-oxobutanoate hydroxymethyltransferase, gene panB (ETA_08570), UniProt B2VD19, EC 2.1.2.11
  (6R)-5,10-methylene-5,6,7,8-tetrahydrofolate + 3-methyl-2-oxobutanoate + H2O = 2-dehydropantoate + (6S)-5,6,7,8-tetrahydrofolate [RHEA:11824]
  Cofactors: Mg(2+)
  Location: Cytoplasm
  Function: Catalyzes the reversible reaction in which hydroxymethyl group from 5,10-methylenetetrahydrofolate is transferred onto alpha-ketoisovalerate to form ketopantoate.
  Evidence for the pathway: by sequence model

Sub-pathway: beta-alanine from L-aspartate
Step 1 of 1: Aspartate 1-decarboxylase, gene panD (ETA_08550), UniProt B2VD17, EC 4.1.1.11
  L-aspartate + H(+) = beta-alanine + CO2 [RHEA:19497]
  Cofactors: pyruvate
  Location: Cytoplasm
  Function: Catalyzes the pyruvoyl-dependent decarboxylation of aspartate to produce beta-alanine.
  Evidence for the pathway: by sequence model

Sub-pathway: (R)-pantothenate from (R)-pantoate and beta-alanine
Step 1 of 1: Pantothenate synthetase, gene panC (ETA_08560), UniProt B2VD18, EC 6.3.2.1
  (R)-pantoate + beta-alanine + ATP = (R)-pantothenate + AMP + diphosphate + H(+) [RHEA:10912]
  Location: Cytoplasm
  Function: Catalyzes the condensation of pantoate with beta-alanine in an ATP-dependent reaction via a pantoyl-adenylate intermediate.
  Evidence for the pathway: by sequence model
